leupeptin
organism not stated, Comparative Toxicogenomics Database, MeSH C032854

Leupeptin binds to protein:
- CAPN1 (PMID 21955158)
